Organism: Mus musculus

Receptors in cell-cell communication lists:
Nlgn1 (Neuroligin-1): listed by Baccin 2020, CellChatDB v2, ConnectomeDB2025, LIANA mouse consensus, NeuronChatDB, NicheNet v1, OmniPath ligrecextra; NRXN signalling; cell-cell contact; KEGG: mmu04514; Synaptic-adhesion-molecule; inferred from the human pair; membrane ligand; curators' verdict: correct; PMID 9325340, 8576240, 14522992, 12796785
Nlgn2 (Neuroligin-2): listed by Baccin 2020, CellChatDB v2, ConnectomeDB2025, LIANA mouse consensus, NeuronChatDB, OmniPath ligrecextra; NRXN signalling; cell-cell contact; KEGG: mmu04514; Synaptic-adhesion-molecule; inferred from the human pair; membrane ligand; curators' verdict: not expressed; PMID 17042500, 22626542, 8576240, 22626543
Nlgn3 (Neuroligin-3): listed by Baccin 2020, CellChatDB v2, ConnectomeDB2025, LIANA mouse consensus, NeuronChatDB; NRXN signalling; cell-cell contact; KEGG: mmu04514; Synaptic-adhesion-molecule; membrane ligand; curators' verdict: not expressed; PMID 17042500, 33758193
Adgrl1 (Adhesion G protein-coupled receptor L1): listed by CellChatDB v2, ConnectomeDB2025, OmniPath ligrecextra; ADGRL signalling; cell-cell contact; inferred from the human pair; PMID 25728924, 34022279, 27091502, 35907405, 22262843, 28968187
Dag1 (Dystroglycan 1): listed by CellChatDB v2, ConnectomeDB2025, NicheNet v1; NRXN signalling; cell-cell contact; inferred from the human pair; predicted; PMID 21628410, 11470830
Clstn3 (Calsyntenin-3): listed by CellChatDB v2, ConnectomeDB2025; NRXN signalling; cell-cell contact; PMID 32434929
Lrrtm1 (Leucine-rich repeat transmembrane neuronal protein 1): listed by CellChatDB v2, ConnectomeDB2025; NRXN signalling; cell-cell contact; inferred from the human pair; PMID 20519524, 20064387, 20064388
Lrrtm2 (Leucine-rich repeat transmembrane neuronal protein 2): listed by CellChatDB v2, ConnectomeDB2025; NRXN signalling; cell-cell contact; PMID 20519524, 20064387, 20064388, 39394199
Lrrtm3 (Leucine-rich repeat transmembrane neuronal protein 3): listed by CellChatDB v2, ConnectomeDB2025; NRXN signalling; cell-cell contact; PMID 20519524, 20064387, 20064388, 26776509
Lrrtm4 (Leucine-rich repeat transmembrane neuronal protein 4): listed by CellChatDB v2, ConnectomeDB2025; NRXN signalling; cell-cell contact; PMID 20519524, 20064387, 20064388, 23911103, 31995730
Rph3a (Rabphilin-3A): listed by Baccin 2020, OmniPath ligrecextra; most lists have ligand and receptor the other way round; membrane ligand; curators' verdict: not expressed; PMID 8901523
A2AGI2: listed by OmniPath ligrecextra; PMID 8576240, 17042500, 9325340
Cbln1 (Cerebellin-1): listed by ConnectomeDB2025; PMID 20537373
Clstn1 (Calsyntenin-1): listed by CellChatDB v2; NRXN signalling; cell-cell contact; PMID 32434929
Clstn2 (Calsyntenin-2): listed by CellChatDB v2; NRXN signalling; cell-cell contact; PMID 32434929
Sytl3 (Synaptotagmin-like protein 3): listed by Baccin 2020; most lists have ligand and receptor the other way round; membrane ligand; curators' verdict: incorrect

Ligand: Nrxn1
Protein name: Neurexin-1